Pathway-expression-networks produced for B cell CD19+ (top), T cell CD8+ (bottom left) and T cell CD4+ (bottom right) based on the transformation of the NOTCH Signaling Pathway done with Path2enet
Path2enet: generation of human pathway-derived networks in an expression specific context. Conrad Droste, et al. BMC Genomics. 2016;17(Suppl 8):731. PMC5088520, Fig. 2

Pathway-expression-networks produced for B cell CD19+ (top), T cell CD8+ (bottom left) and T cell CD4+ (bottom right) based on the transformation of the NOTCH Signaling Pathway done with Path2enet. The tool removed all nodes below the expression treshhold of 0.4. The expression network produced for B cells reveals 32 active nodes (ON) plus 2 NAs out of 48 proteins and 76 edges (out of 166 maximum). The expression network for T cells reveals 22–24 active nodes (ON) plus 2 NAs out of 48 proteins and 41–53 edges (out of 166 maximum)

Candidate Homo sapiens genes, from OCR of the figure and alias matching: CD19, MFNG, NUMB, CD4, DVL1, DVL3, EP300, NUMBL, DTX3L, LFNG, CTBP2
